Organism: Homo sapiens

Regulation collected from pathway and interaction resources:
1. NEDD4L (E3 ubiquitin-protein ligase NEDD4-like) inhibits [this gene product] [SIGNOR; PMID 15489223]
2. E2F4 (Transcription factor E2F4) regulates transcription of [this gene product] [HTRIdb; PMID 17531812]
3. HNF1A (Hepatocyte nuclear factor 1-alpha) induces transcription of [this gene product] [ExTRI, NTNU.Curated; PMID 20810608]
4. TFAP4 (Transcription factor AP-4) induces transcription of [this gene product] [TRRUST, DoRothEA confidence D; PMID 15086899]
5. Binding partners, no direction known: [this gene product] [DIP, HINT, Lit-BM-17; PMID 17195847]

Intercellular roles and location: intracellular, ion channel, peripheral, plasma membrane, receptor, transmembrane, transporter

Target: CLCN5
Identifier: P51795
Protein name: H(+)/Cl(-) exchange transporter 5